alpha-synuclein
KEGG ortholog K04528
Symbol: SNCA

## Pathways
  Alzheimer disease (map05010)
  Parkinson disease (map05012)
  Pathways of neurodegeneration - multiple diseases (map05022)

## Diseases
  Parkinson disease (H00057)
  Lewy body dementia (LBD) (H00066)
  Parkinsonian syndrome (H01600)

## Functional classification
  KEGG Orthology (KO) > Brite Hierarchies > Protein families: genetic information processing > Membrane trafficking
  KEGG Orthology (KO) > Brite Hierarchies > Protein families: signaling and cellular processes > Transporters
  Membrane trafficking > Exocytosis > Calcium ion-dependent exocytosis > Others
  Transporters > Other transporters > Pores ion channels

## Genes in model organisms
  Homo sapiens (human): SNCA
  Mus musculus (house mouse): Snca
  Rattus norvegicus (rat): Snca

## Cross-references
  GO: 0043014 0048487
  TC: 1.C.77.1.1

## References
  Ueda K et al. Molecular cloning of cDNA encoding an unrecognized component of amyloid in Alzheimer disease. Proc Natl Acad Sci U S A 90:11282-6 (1993) PMID:8248242
